An enzyme

Reaction
L-2,4-diaminobutanoate = propane-1,3-diamine + CO2

Reactions in KEGG
L-2,4-Diaminobutanoate <=> 1,3-Diaminopropane + CO2 (R07650)

Substrates
L-2,4-diaminobutanoate

Products
propane-1,3-diamine; CO2

Pathways
Glycine, serine and threonine metabolism (map00260)
Metabolic pathways (map01100)
Microbial metabolism in diverse environments (map01120)

Name of this enzyme: diaminobutyrate decarboxylase
EC 4.1.1.86
Class: Lyases > Carbon-carbon lyases > Carboxy-lyases
Systematic name: L-2,4-diaminobutanoate carboxy-lyase (propane-1,3-diamine-forming)
Also called: DABA DC; L-2,4-diaminobutyrate decarboxylase; L-2,4-diaminobutanoate carboxy-lyase

Comment
A pyridoxal-phosphate protein that requires a divalent cation for activity [1]. N4-Acetyl-L-2,4-diaminobutanoate, 2,3-diaminopropanoate, ornithine and lysine are not substrates. Found in the proteobacteria Haemophilus influenzae and Acinetobacter baumannii. In the latter, this enzyme is cotranscribed with the dat gene that encodes EC 2.6.1.76, diaminobutyrate---2-oxoglutarate transaminase, which can supply the substrate for this enzyme.

Orthologs
L-2,4-diaminobutyrate decarboxylase (ddc, K13745)

History
EC 4.1.1.86 created 2006

References
Yamamoto S et al. Purification and characterization of L-2,4-diaminobutyrate decarboxylase from Acinetobacter calcoaceticus. J Gen Microbiol 138:1461-5 (1992) PMID:1512577
Ikai H and Yamamoto S. Cloning and expression in Escherichia coli of the gene encoding a novel L-2,4-diaminobutyrate decarboxylase of Acinetobacter baumannii. FEMS Microbiol Lett 124:225-8 (1994) PMID:7813892
Ikai H and Yamamoto S. Identification and analysis of a gene encoding L-2,4-diaminobutyrate:2-ketoglutarate 4-aminotransferase involved in the 1,3-diaminopropane production pathway in Acinetobacter baumannii. J Bacteriol 179:5118-25 (1997) PMID:9260954
